cPMP synthase (CNX3, UniProt Q39056)

Organism: Arabidopsis thaliana
EC: 4.6.1.17

Reactions catalysed
3',8-cH2GTP => Cyclic pyranopterin monophosphate + Pyrophosphate

Function
Cyclic pyranopterin monophosphate (cPMP) synthase, located in the mitochondrial matrix, catalyzes the second reaction in molybdenum cofactor biosynthesis whereby 3′,8-cH2GTP is converted to cyclic pyranopterin monophosphate.